UTP3 (UTP3, small subunit (SSU) processome component, homolog (S. cerevisiae))
Signalling relations curated in SPIKE. Organism: Homo sapiens.

Upstream: ATM regulates (effect not stated) UTP3 by phosphorylation [Matsuoka 2007, PMID 17525332]
Interacts with: ZHX1 (Y2H) [PMID 16169070]; HAP1 (Y2H) [PMID 16169070]; PTN (Y2H) [PMID 16169070]